A compound

## Properties
  Formula: C10H8O4
  Exact mass: 192.0423
  Mol weight: 192.1681

## Reactions
  Juglone + H2O <=> this compound (R11495, EC 1.17.3.4)
  2 this compound + Oxygen <=> 2 3,5-Dihydroxy-1,4-naphthoquinone + 2 H2O (R11496, EC 1.17.3.4)

Name of this compound: Naphthalene-1,2,4,8-tetrol
KEGG compound C21414

## Cross-references
  PubChem: 328082957
